Organism: Pseudomonas aeruginosa PAO1
Location: Cytoplasmic Membrane
General function: peptidoglycan biosynthetic process
Specific function: transferase activity, transferring pentosyl groups, transferase activity, transferring glycosyl groups

## Gene Ontology
Component: integral component of membrane; peptidoglycan-based cell wall
Function: transferase activity, transferring pentosyl groups; transferase activity, transferring glycosyl groups
Process: peptidoglycan biosynthetic process

Protein: probable transglycosylase monofunctional biosynthetic peptidoglycan transglycosylase (PA0378); also called mgtA